Pathway figure: Function and regulation of the Rho guanine nucleotide exchange factor Trio
Paper: Function and regulation of the Rho guanine nucleotide exchange factor Trio. Susanne Schmidt, et al. Small GTPases. 2014;5:e29769. PMC4114922, F5
Text mining of the figure suggests these Homo sapiens genes: CDH15, ICAM1, TRIO, RHOG, RAC1, CDH1, VCAM1, ETS2, TBX3
Text mining of the figure suggests these Mus musculus genes: Cdh15, Trio, Rhog, Rac1, Cdh1, Ets2, Tbx3

Caption: Figure 5. Trio in cell adhesion. (A) Trio is activated by binding to adhesive receptors, such as cadherins and integrins of the ICAM family and thereby participates to several cell adhesion-mediated physiological processes, mainly through Rac1 activation and actin cytoskeleton remodeling. (B) Trio impinges on adhesive receptor expression at the transcriptional level through Rac1 activation. Left panel: Trio-mediated Rac1 signaling induces the phosphorylation of the transcriptional repressor Tbx3, leading to a decrease in E-cadherin expression. Tara upregulates E-cadherin transcription, by inhibiting Trio. Right panel: Trio regulates a novel pro-inflammatory pathway during transendothelial migration by controlling the expression of VCAM-1/ICAM-1 through Rac1-mediated activation of the transcription factor Ets2 in response to the cytokine TNFα.
